Automatic matches of the figure's words to Homo sapiens gene names (unchecked): GALM, GALT, GALE

Caption: Metabolic pathways for EPS production in Streptococcus thermophiles. GalE UDP glucose 4-epimerase; GalK galactokinase; GalM mutarotase; gal1P galactose 1-phosphate; LacS lactose transporter; GalT galactose 1-phosphate udridyltransferase; GalU LacZ, β-galactosidase; PGMα-phosphoglucomutase; UDP glucose pyrophosphorylase (Levander et al. ). S. thermophiles follows Leloir pathway, in which UDP galactose (UDPgal) and UDP glucose (UDPglc) may be produced either from the galactose or glucose moiety of lactose. Enzyme, phosphoglucomutase (PGM), connects the Leloir pathway with glycolysis, catalyses inter-conversion of molecules of glucose 1-phosphate (G1P) and glucose 6-phosphate (G6P)
Paper: Application of microbial extracellular carbohydrate polymeric substances in food and allied industries. Onkar Nath Tiwari, et al. 3 Biotech. 2020 May;10(5):221. PMC7188750, F4
Pathway figure: Application of microbial extracellular carbohydrate polymeric substances in food and allied industries
